Ipo8 (MGI:MGI:2444611)
GO-CAM causal activity model. Organism: Mus musculus.

Annotated activities:
- Ipo8 has ATPase-coupled transmembrane transporter activity [PMID 11943485]
- Ipo8 acts causally upstream of or within transport [PMID 11943485]
Other statements:
- Ipo8 (located in plasma membrane) [PMID 11943485]